Aluminum Chloride (part 3 of 3)
Rattus norvegicus, Comparative Toxicogenomics Database, MeSH D000077410

- [Aluminum Chloride results in increased lipid oxidation] which results in increased abundance of Malondialdehyde, in Hippocampus (PMID 36447373)
- Melatonin inhibits the reaction [Aluminum Chloride results in increased lipid oxidation], in Liver (PMID 35526705)
- Melatonin inhibits the reaction [Aluminum Chloride results in increased lipid oxidation], in Kidney (PMID 35526705)
- Melatonin inhibits the reaction [Aluminum Chloride results in increased lipid oxidation], in Brain (PMID 35526705)
- Melatonin inhibits the reaction [[Aluminum Chloride results in increased lipid oxidation] which results in increased abundance of Malondialdehyde], in Liver (PMID 35526705)
- Melatonin inhibits the reaction [[Aluminum Chloride results in increased lipid oxidation] which results in increased abundance of Malondialdehyde], in Kidney (PMID 35526705)
- Melatonin inhibits the reaction [[Aluminum Chloride results in increased lipid oxidation] which results in increased abundance of Malondialdehyde], in Brain (PMID 35526705)
- Melatonin promotes the reaction [Zinc Sulfate inhibits the reaction [Aluminum Chloride results in increased lipid oxidation]], in Liver (PMID 35526705)
- Melatonin promotes the reaction [Zinc Sulfate inhibits the reaction [Aluminum Chloride results in increased lipid oxidation]], in Kidney (PMID 35526705)
- Melatonin promotes the reaction [Zinc Sulfate inhibits the reaction [Aluminum Chloride results in increased lipid oxidation]], in Brain (PMID 35526705)
- Melatonin promotes the reaction [Zinc Sulfate inhibits the reaction [[Aluminum Chloride results in increased lipid oxidation] which results in increased abundance of Malondialdehyde]], in Liver (PMID 35526705)
- Melatonin promotes the reaction [Zinc Sulfate inhibits the reaction [[Aluminum Chloride results in increased lipid oxidation] which results in increased abundance of Malondialdehyde]], in Kidney (PMID 35526705)
- Melatonin promotes the reaction [Zinc Sulfate inhibits the reaction [[Aluminum Chloride results in increased lipid oxidation] which results in increased abundance of Malondialdehyde]], in Brain (PMID 35526705)
- Nicotinamide Mononucleotide inhibits the reaction [Aluminum Chloride results in increased lipid oxidation], in Femur (PMID 30292833)
- Nicotinamide Mononucleotide inhibits the reaction [[Aluminum Chloride results in increased lipid oxidation] which results in increased abundance of Malondialdehyde], in Femur (PMID 30292833)
- Prodigiosin inhibits the reaction [Aluminum Chloride results in increased lipid oxidation], in Hippocampus (PMID 36447373)
- Prodigiosin inhibits the reaction [[Aluminum Chloride results in increased lipid oxidation] which results in increased abundance of Malondialdehyde], in Hippocampus (PMID 36447373)
- Zinc Sulfate inhibits the reaction [Aluminum Chloride results in increased lipid oxidation], in Liver (PMID 35526705)
- Zinc Sulfate inhibits the reaction [Aluminum Chloride results in increased lipid oxidation], in Kidney (PMID 35526705)
- Zinc Sulfate inhibits the reaction [Aluminum Chloride results in increased lipid oxidation], in Brain (PMID 35526705)
- Zinc Sulfate inhibits the reaction [[Aluminum Chloride results in increased lipid oxidation] which results in increased abundance of Malondialdehyde], in Liver (PMID 35526705)
- Zinc Sulfate inhibits the reaction [[Aluminum Chloride results in increased lipid oxidation] which results in increased abundance of Malondialdehyde], in Kidney (PMID 35526705)
- Zinc Sulfate inhibits the reaction [[Aluminum Chloride results in increased lipid oxidation] which results in increased abundance of Malondialdehyde], in Brain (PMID 35526705)
- Zinc Sulfate promotes the reaction [Melatonin inhibits the reaction [Aluminum Chloride results in increased lipid oxidation]], in Liver (PMID 35526705)
- Zinc Sulfate promotes the reaction [Melatonin inhibits the reaction [Aluminum Chloride results in increased lipid oxidation]], in Kidney (PMID 35526705)
- Zinc Sulfate promotes the reaction [Melatonin inhibits the reaction [Aluminum Chloride results in increased lipid oxidation]], in Brain (PMID 35526705)
- Zinc Sulfate promotes the reaction [Melatonin inhibits the reaction [[Aluminum Chloride results in increased lipid oxidation] which results in increased abundance of Malondialdehyde]], in Liver (PMID 35526705)
- Zinc Sulfate promotes the reaction [Melatonin inhibits the reaction [[Aluminum Chloride results in increased lipid oxidation] which results in increased abundance of Malondialdehyde]], in Kidney (PMID 35526705)
- Zinc Sulfate promotes the reaction [Melatonin inhibits the reaction [[Aluminum Chloride results in increased lipid oxidation] which results in increased abundance of Malondialdehyde]], in Brain (PMID 35526705)
- [Aluminum Chloride co-treated with Galactose] results in decreased memory (PMID 36683009)
- Aluminum Chloride results in decreased memory (PMID 31860774, 32383521)
- Aluminum Chloride results in decreased memory, in Brain (PMID 29185389, 30588862)
- [Aluminum Chloride results in increased abundance of Aluminum] which affects memory (PMID 32959702)
- [Biotin co-treated with coenzyme Q10] inhibits the reaction [Aluminum Chloride results in decreased memory] (PMID 32383521)
- Biotin inhibits the reaction [Aluminum Chloride results in decreased memory] (PMID 32383521)
- coenzyme Q10 inhibits the reaction [Aluminum Chloride results in decreased memory] (PMID 32383521)
- ethyl 4-methoxycinnamate inhibits the reaction [Aluminum Chloride results in decreased memory], in Brain (PMID 30588862)
- neferine inhibits the reaction [Aluminum Chloride results in decreased memory] (PMID 31860774)
- Sildenafil Citrate inhibits the reaction [[Aluminum Chloride results in increased abundance of Aluminum] which affects memory] (PMID 32959702)
- Aluminum Chloride results in increased multicellular organism aging, in Body Regions (PMID 35526705)
- [Aluminum Chloride results in increased multicellular organism aging] which results in increased positive regulation of chronic inflammatory response, in Body Regions (PMID 35526705)
- [Melatonin co-treated with Zinc Sulfate] inhibits the reaction [Aluminum Chloride results in increased multicellular organism aging], in Body Regions (PMID 35526705)
- [Melatonin co-treated with Zinc Sulfate] inhibits the reaction [[Aluminum Chloride results in increased multicellular organism aging] which results in increased positive regulation of chronic inflammatory response], in Body Regions (PMID 35526705)
- Aluminum Chloride results in decreased NAD biosynthetic process, in Femur (PMID 30292833)
- Nicotinamide Mononucleotide inhibits the reaction [Aluminum Chloride results in decreased NAD biosynthetic process], in Femur (PMID 30292833)
- Aluminum Chloride results in increased NAD(P)H oxidase H2O2-forming activity, in Aorta (PMID 28826906)
- Aluminum Chloride results in increased necrotic cell death, in Cerebral Cortex (PMID 28552514)
- Genistein inhibits the reaction [Aluminum Chloride results in increased necrotic cell death], in Cerebral Cortex (PMID 28552514)
- Plant Extracts inhibits the reaction [Aluminum Chloride results in increased necrotic cell death], in Cerebral Cortex (PMID 28552514)
- Aluminum Chloride results in increased negative regulation of alkaline phosphatase activity, in Femur (PMID 30292833)
- Nicotinamide Mononucleotide inhibits the reaction [Aluminum Chloride results in increased negative regulation of alkaline phosphatase activity], in Femur (PMID 30292833)
- Aluminum Chloride results in increased negative regulation of bone mineralization, in Femur (PMID 30292833)
- Nicotinamide Mononucleotide inhibits the reaction [Aluminum Chloride results in increased negative regulation of bone mineralization], in Femur (PMID 30292833)
- Aluminum Chloride results in increased negative regulation of bone trabecula formation, in Femur (PMID 30292833)
- Nicotinamide Mononucleotide inhibits the reaction [Aluminum Chloride results in increased negative regulation of bone trabecula formation], in Femur (PMID 30292833)
- Aluminum Chloride results in increased negative regulation of glutathione biosynthetic process, in Serum (PMID 34944019)
- Ellagic Acid inhibits the reaction [Aluminum Chloride results in increased negative regulation of glutathione biosynthetic process], in Serum (PMID 34944019)
- Aluminum Chloride results in increased negative regulation of glutathione peroxidase activity, in Femur (PMID 30292833)
- Aluminum Chloride results in increased negative regulation of glutathione peroxidase activity, in Hippocampus (PMID 36447373)
- Nicotinamide Mononucleotide inhibits the reaction [Aluminum Chloride results in increased negative regulation of glutathione peroxidase activity], in Femur (PMID 30292833)
- Prodigiosin inhibits the reaction [Aluminum Chloride results in increased negative regulation of glutathione peroxidase activity], in Hippocampus (PMID 36447373)
- Aluminum Chloride results in increased negative regulation of P-type sodium:potassium-exchanging transporter activity, in Hippocampus (PMID 36447373)
- Prodigiosin inhibits the reaction [Aluminum Chloride results in increased negative regulation of P-type sodium:potassium-exchanging transporter activity], in Hippocampus (PMID 36447373)
- Aluminum Chloride results in increased negative regulation of superoxide dismutase activity, in Femur (PMID 30292833)
- Aluminum Chloride results in increased negative regulation of superoxide dismutase activity, in Brain (PMID 35526705)
- Aluminum Chloride results in increased negative regulation of superoxide dismutase activity, in Liver (PMID 35526705)
- Aluminum Chloride results in increased negative regulation of superoxide dismutase activity, in Kidney (PMID 35526705)
- Aluminum Chloride results in increased negative regulation of superoxide dismutase activity, in Hippocampus (PMID 36447373)
- Melatonin inhibits the reaction [Aluminum Chloride results in increased negative regulation of superoxide dismutase activity], in Liver (PMID 35526705)
- Melatonin inhibits the reaction [Aluminum Chloride results in increased negative regulation of superoxide dismutase activity], in Kidney (PMID 35526705)
- Melatonin inhibits the reaction [Aluminum Chloride results in increased negative regulation of superoxide dismutase activity], in Brain (PMID 35526705)
- Melatonin promotes the reaction [Zinc Sulfate inhibits the reaction [Aluminum Chloride results in increased negative regulation of superoxide dismutase activity]], in Liver (PMID 35526705)
- Melatonin promotes the reaction [Zinc Sulfate inhibits the reaction [Aluminum Chloride results in increased negative regulation of superoxide dismutase activity]], in Kidney (PMID 35526705)
- Melatonin promotes the reaction [Zinc Sulfate inhibits the reaction [Aluminum Chloride results in increased negative regulation of superoxide dismutase activity]], in Brain (PMID 35526705)
- Nicotinamide Mononucleotide inhibits the reaction [Aluminum Chloride results in increased negative regulation of superoxide dismutase activity], in Femur (PMID 30292833)
- Prodigiosin inhibits the reaction [Aluminum Chloride results in increased negative regulation of superoxide dismutase activity], in Hippocampus (PMID 36447373)
- Zinc Sulfate inhibits the reaction [Aluminum Chloride results in increased negative regulation of superoxide dismutase activity], in Liver (PMID 35526705)
- Zinc Sulfate inhibits the reaction [Aluminum Chloride results in increased negative regulation of superoxide dismutase activity], in Kidney (PMID 35526705)
- Zinc Sulfate inhibits the reaction [Aluminum Chloride results in increased negative regulation of superoxide dismutase activity], in Brain (PMID 35526705)
- Zinc Sulfate promotes the reaction [Melatonin inhibits the reaction [Aluminum Chloride results in increased negative regulation of superoxide dismutase activity]], in Liver (PMID 35526705)
- Zinc Sulfate promotes the reaction [Melatonin inhibits the reaction [Aluminum Chloride results in increased negative regulation of superoxide dismutase activity]], in Kidney (PMID 35526705)
- Zinc Sulfate promotes the reaction [Melatonin inhibits the reaction [Aluminum Chloride results in increased negative regulation of superoxide dismutase activity]], in Brain (PMID 35526705)
- [Aluminum Chloride results in increased abundance of Aluminum] which results in increased neuron apoptotic process, in Hippocampus (PMID 32959702)
- [Aluminum Chloride results in increased abundance of Aluminum] which results in increased neuron apoptotic process, in Cerebral Cortex (PMID 32959702)
- Sildenafil Citrate inhibits the reaction [[Aluminum Chloride results in increased abundance of Aluminum] which results in increased neuron apoptotic process], in Hippocampus (PMID 32959702)
- Sildenafil Citrate inhibits the reaction [[Aluminum Chloride results in increased abundance of Aluminum] which results in increased neuron apoptotic process], in Cerebral Cortex (PMID 32959702)
- Aluminum Chloride affects neuron cellular homeostasis, in Hippocampus (PMID 31860774)
- neferine inhibits the reaction [Aluminum Chloride affects neuron cellular homeostasis], in Hippocampus (PMID 31860774)
- Aluminum Chloride results in increased neurotransmitter metabolic process, in Brain (PMID 35526705)
- Aluminum Chloride results in increased neurotransmitter metabolic process, in Hippocampus (PMID 36447373)
- [Aluminum Chloride results in increased neurotransmitter metabolic process] which results in decreased abundance of Dopamine, in Brain (PMID 35526705)
- [Aluminum Chloride results in increased neurotransmitter metabolic process] which results in decreased abundance of Dopamine, in Hippocampus (PMID 36447373)
- [Aluminum Chloride results in increased neurotransmitter metabolic process] which results in decreased abundance of Norepinephrine, in Brain (PMID 35526705)
- [Aluminum Chloride results in increased neurotransmitter metabolic process] which results in decreased abundance of Norepinephrine, in Hippocampus (PMID 36447373)
- [Aluminum Chloride results in increased neurotransmitter metabolic process] which results in decreased abundance of Serotonin, in Brain (PMID 35526705)
- [Aluminum Chloride results in increased neurotransmitter metabolic process] which results in decreased abundance of Serotonin, in Hippocampus (PMID 36447373)
- Melatonin inhibits the reaction [Aluminum Chloride results in increased neurotransmitter metabolic process], in Brain (PMID 35526705)
- Melatonin inhibits the reaction [[Aluminum Chloride results in increased neurotransmitter metabolic process] which results in decreased abundance of Dopamine], in Brain (PMID 35526705)
- Melatonin inhibits the reaction [[Aluminum Chloride results in increased neurotransmitter metabolic process] which results in decreased abundance of Norepinephrine], in Brain (PMID 35526705)
- Melatonin inhibits the reaction [[Aluminum Chloride results in increased neurotransmitter metabolic process] which results in decreased abundance of Serotonin], in Brain (PMID 35526705)
- Melatonin promotes the reaction [Zinc Sulfate inhibits the reaction [Aluminum Chloride results in increased neurotransmitter metabolic process]], in Brain (PMID 35526705)
- Melatonin promotes the reaction [Zinc Sulfate inhibits the reaction [[Aluminum Chloride results in increased neurotransmitter metabolic process] which results in decreased abundance of Dopamine]], in Brain (PMID 35526705)
- Melatonin promotes the reaction [Zinc Sulfate inhibits the reaction [[Aluminum Chloride results in increased neurotransmitter metabolic process] which results in decreased abundance of Norepinephrine]], in Brain (PMID 35526705)
- Prodigiosin inhibits the reaction [Aluminum Chloride results in increased neurotransmitter metabolic process], in Hippocampus (PMID 36447373)
- Prodigiosin inhibits the reaction [[Aluminum Chloride results in increased neurotransmitter metabolic process] which results in decreased abundance of Norepinephrine], in Hippocampus (PMID 36447373)
- Zinc Sulfate inhibits the reaction [Aluminum Chloride results in increased neurotransmitter metabolic process], in Brain (PMID 35526705)
- Zinc Sulfate inhibits the reaction [[Aluminum Chloride results in increased neurotransmitter metabolic process] which results in decreased abundance of Dopamine], in Brain (PMID 35526705)
- Zinc Sulfate inhibits the reaction [[Aluminum Chloride results in increased neurotransmitter metabolic process] which results in decreased abundance of Norepinephrine], in Brain (PMID 35526705)
- Zinc Sulfate inhibits the reaction [[Aluminum Chloride results in increased neurotransmitter metabolic process] which results in decreased abundance of Serotonin], in Brain (PMID 35526705)
- Zinc Sulfate promotes the reaction [Melatonin inhibits the reaction [Aluminum Chloride results in increased neurotransmitter metabolic process]], in Brain (PMID 35526705)
- Zinc Sulfate promotes the reaction [Melatonin inhibits the reaction [[Aluminum Chloride results in increased neurotransmitter metabolic process] which results in decreased abundance of Dopamine]], in Brain (PMID 35526705)
- Zinc Sulfate promotes the reaction [Melatonin inhibits the reaction [[Aluminum Chloride results in increased neurotransmitter metabolic process] which results in decreased abundance of Norepinephrine]], in Brain (PMID 35526705)
- Aluminum Chloride affects nitric oxide biosynthetic process, in Hippocampus (PMID 31860774)
- [Aluminum Chloride affects nitric oxide biosynthetic process] which results in increased abundance of Nitric Oxide, in Hippocampus (PMID 31860774)
- neferine inhibits the reaction [[Aluminum Chloride affects nitric oxide biosynthetic process] which results in increased abundance of Nitric Oxide], in Hippocampus (PMID 31860774)
- Aluminum Chloride results in decreased positive regulation of bone mineralization, in Lumbar Vertebrae (PMID 27720690)
- Aluminum Chloride results in decreased positive regulation of bone mineralization, in Femur (PMID 27720690)
- Aluminum Chloride results in decreased positive regulation of bone mineralization, in Tibia (PMID 27720690)
- Aluminum Chloride results in decreased positive regulation of cell population proliferation, in Osteoblasts, Cells, Cultured (PMID 27470910)
- ginsenoside Rb1 inhibits the reaction [Aluminum Chloride results in decreased positive regulation of cell population proliferation], in Osteoblasts, Cells, Cultured (PMID 27470910)
- Aluminum Chloride results in increased positive regulation of collagen catabolic process, in Serum (PMID 30292833)
- Nicotinamide Mononucleotide inhibits the reaction [Aluminum Chloride results in increased positive regulation of collagen catabolic process], in Serum (PMID 30292833)
- [Aluminum Chloride co-treated with Acrylamide] results in increased positive regulation of DNA catabolic process, in Liver (PMID 25934431)
- [Aluminum Chloride co-treated with Acrylamide] results in decreased positive regulation of glutathione peroxidase activity, in Erythrocytes (PMID 25934431)
- Aluminum Chloride results in decreased positive regulation of glutathione peroxidase activity, in Erythrocytes (PMID 25934431)
- Aluminum Chloride results in decreased positive regulation of glutathione peroxidase activity, in Osteoblasts, Cells, Cultured (PMID 27470910)
- Aluminum Chloride results in decreased positive regulation of glutathione peroxidase activity, in Bone and Bones (PMID 27720690)
- ginsenoside Rb1 inhibits the reaction [Aluminum Chloride results in decreased positive regulation of glutathione peroxidase activity], in Osteoblasts, Cells, Cultured (PMID 27470910)
- Aluminum Chloride results in increased positive regulation of hepatocyte apoptotic process, in Liver (PMID 35526705)
- [Aluminum Chloride co-treated with Acrylamide] results in increased positive regulation of hydrogen peroxide biosynthetic process, in Erythrocytes (PMID 25934431)
- Aluminum Chloride results in increased positive regulation of hydrogen peroxide biosynthetic process, in Erythrocytes (PMID 25934431)
- Aluminum Chloride results in increased positive regulation of lipid catabolic process, in Brain, Entorhinal Cortex (PMID 34944019)
- Ellagic Acid inhibits the reaction [Aluminum Chloride results in increased positive regulation of lipid catabolic process], in Brain, Entorhinal Cortex (PMID 34944019)
- Aluminum Chloride results in increased positive regulation of neuron death, in CA1 Region, Hippocampal (PMID 36447373)
- Prodigiosin inhibits the reaction [Aluminum Chloride results in increased positive regulation of neuron death], in CA1 Region, Hippocampal (PMID 36447373)
- Aluminum Chloride results in increased positive regulation of nitric oxide biosynthetic process, in Hippocampus (PMID 36447373)
- Prodigiosin inhibits the reaction [Aluminum Chloride results in increased positive regulation of nitric oxide biosynthetic process], in Hippocampus (PMID 36447373)
- Aluminum Chloride results in increased positive regulation of NLRP3 inflammasome complex assembly, in Femur (PMID 30292833)
- Nicotinamide Mononucleotide inhibits the reaction [Aluminum Chloride results in increased positive regulation of NLRP3 inflammasome complex assembly], in Femur (PMID 30292833)
- Aluminum Chloride results in increased positive regulation of prostaglandin biosynthetic process, in Hippocampus (PMID 36447373)
- [Aluminum Chloride results in increased positive regulation of prostaglandin biosynthetic process] which results in increased abundance of Dinoprostone, in Hippocampus (PMID 36447373)
- Prodigiosin inhibits the reaction [Aluminum Chloride results in increased positive regulation of prostaglandin biosynthetic process], in Hippocampus (PMID 36447373)
- Prodigiosin inhibits the reaction [[Aluminum Chloride results in increased positive regulation of prostaglandin biosynthetic process] which results in increased abundance of Dinoprostone], in Hippocampus (PMID 36447373)
- Aluminum Chloride results in increased positive regulation of reactive oxygen species biosynthetic process, in Osteoblasts, Cells, Cultured (PMID 27470910)
- ginsenoside Rb1 inhibits the reaction [Aluminum Chloride results in increased positive regulation of reactive oxygen species biosynthetic process], in Osteoblasts, Cells, Cultured (PMID 27470910)
- Aluminum Chloride results in decreased positive regulation of SMAD protein signal transduction, in Osteoblasts, Cells, Cultured (PMID 27720690)
- TGFB1 protein inhibits the reaction [Aluminum Chloride results in decreased positive regulation of SMAD protein signal transduction], in Osteoblasts, Cells, Cultured (PMID 27720690)
- [Aluminum Chloride co-treated with Acrylamide] results in decreased positive regulation of superoxide dismutase activity, in Erythrocytes (PMID 25934431)
- Aluminum Chloride results in decreased positive regulation of superoxide dismutase activity, in Erythrocytes (PMID 25934431)
- Aluminum Chloride results in decreased positive regulation of superoxide dismutase activity, in Osteoblasts, Cells, Cultured (PMID 27470910)
- Aluminum Chloride results in decreased positive regulation of superoxide dismutase activity, in Bone and Bones (PMID 27720690)
- ginsenoside Rb1 inhibits the reaction [Aluminum Chloride results in decreased positive regulation of superoxide dismutase activity], in Osteoblasts, Cells, Cultured (PMID 27470910)
- [Aluminum Chloride co-treated with Acrylamide] results in increased protein oxidation, in Erythrocytes (PMID 25934431)
- Aluminum Chloride results in increased protein oxidation, in Erythrocytes (PMID 25934431)
- Aluminum Chloride results in increased P-type sodium:potassium-exchanging transporter activity, in Hippocampus (PMID 31860774)
- neferine inhibits the reaction [Aluminum Chloride results in increased P-type sodium:potassium-exchanging transporter activity], in Hippocampus (PMID 31860774)
- Aluminum Chloride results in increased reactive oxygen species biosynthetic process, in Aorta (PMID 28826906)
- Aluminum Chloride results in increased reactive oxygen species biosynthetic process, in Mesenteric Arteries (PMID 28826906)
- Aluminum Chloride affects regulation of mitochondrial membrane potential, in Spleen, Lymphocytes, Cells, Cultured (PMID 25263842)
- Aluminum Chloride affects response to environmental enrichment (PMID 33130240)
- Melatonin inhibits the reaction [Aluminum Chloride affects response to environmental enrichment] (PMID 33130240)
- Aluminum Chloride results in decreased SMAD protein complex assembly, in Bone and Bones (PMID 27720690)
- Aluminum Chloride results in decreased SMAD protein complex assembly, in Osteoblasts, Cells, Cultured (PMID 27720690)
- TGFB1 protein inhibits the reaction [Aluminum Chloride results in decreased SMAD protein complex assembly], in Osteoblasts, Cells, Cultured (PMID 27720690)
- Aluminum Chloride results in increased superoxide anion generation, in Mesenteric Arteries (PMID 28826906)
- Aluminum Chloride results in increased superoxide anion generation, in Aorta (PMID 28826906)
- [Acrylamide co-treated with Aluminum Chloride] results in increased superoxide dismutase activity, in Kidney (PMID 25858877)
- Aluminum Chloride results in decreased superoxide dismutase activity, in Brain (PMID 28552514, 32383521)
- Aluminum Chloride results in decreased superoxide dismutase activity, in Hippocampus (PMID 34663170)
- Aluminum Chloride results in decreased superoxide dismutase activity, in Cerebral Cortex (PMID 34663170)
- [Aluminum Chloride results in increased abundance of Aluminum] which results in decreased superoxide dismutase activity, in Brain (PMID 32959702)
- Aluminum Chloride results in increased superoxide dismutase activity, in Liver (PMID 22422511)
- Aluminum Chloride results in increased superoxide dismutase activity, in Kidney (PMID 25858877)
- [Biotin co-treated with coenzyme Q10] inhibits the reaction [Aluminum Chloride results in decreased superoxide dismutase activity], in Brain (PMID 32383521)
- Biotin inhibits the reaction [Aluminum Chloride results in decreased superoxide dismutase activity], in Brain (PMID 32383521)
- coenzyme Q10 inhibits the reaction [Aluminum Chloride results in decreased superoxide dismutase activity], in Brain (PMID 32383521)
- Flavonoids inhibits the reaction [Aluminum Chloride results in decreased superoxide dismutase activity], in Hippocampus (PMID 34663170)
- Flavonoids inhibits the reaction [Aluminum Chloride results in decreased superoxide dismutase activity], in Cerebral Cortex (PMID 34663170)
- Genistein inhibits the reaction [Aluminum Chloride results in decreased superoxide dismutase activity], in Brain (PMID 28552514)
- Rivastigmine inhibits the reaction [Aluminum Chloride results in decreased superoxide dismutase activity], in Hippocampus (PMID 34663170)
- Rivastigmine inhibits the reaction [Aluminum Chloride results in decreased superoxide dismutase activity], in Cerebral Cortex (PMID 34663170)
- Sildenafil Citrate inhibits the reaction [[Aluminum Chloride results in increased abundance of Aluminum] which results in decreased superoxide dismutase activity], in Brain (PMID 32959702)
- Zinc Sulfate inhibits the reaction [Aluminum Chloride results in increased superoxide dismutase activity], in Liver (PMID 22422511)
- Aluminum Chloride results in increased urea metabolic process, in Serum (PMID 35526705)
- [Aluminum Chloride results in increased urea metabolic process] which results in increased abundance of Urea, in Serum (PMID 35526705)
- Melatonin inhibits the reaction [Aluminum Chloride results in increased urea metabolic process], in Serum (PMID 35526705)
- Melatonin inhibits the reaction [[Aluminum Chloride results in increased urea metabolic process] which results in increased abundance of Urea], in Serum (PMID 35526705)
- Zinc Sulfate inhibits the reaction [Aluminum Chloride results in increased urea metabolic process], in Serum (PMID 35526705)
- Zinc Sulfate inhibits the reaction [[Aluminum Chloride results in increased urea metabolic process] which results in increased abundance of Urea], in Serum (PMID 35526705)
- acetovanillone inhibits the reaction [Aluminum Chloride promotes the reaction [Phenylephrine results in increased vasoconstriction]], in Mesenteric Arteries (PMID 28826906)
- acetovanillone inhibits the reaction [Aluminum Chloride promotes the reaction [Phenylephrine results in increased vasoconstriction]], in Aorta (PMID 28826906)
- Aluminum Chloride promotes the reaction [Phenylephrine results in increased vasoconstriction], in Aorta (PMID 28826906)
- Aluminum Chloride promotes the reaction [Phenylephrine results in increased vasoconstriction], in Mesenteric Arteries (PMID 28826906)
- Indomethacin inhibits the reaction [Aluminum Chloride promotes the reaction [Phenylephrine results in increased vasoconstriction]], in Aorta (PMID 28826906)
- Indomethacin inhibits the reaction [Aluminum Chloride promotes the reaction [Phenylephrine results in increased vasoconstriction]], in Mesenteric Arteries (PMID 28826906)
- N-(2-cyclohexyloxy-4-nitrophenyl)methanesulfonamide inhibits the reaction [Aluminum Chloride promotes the reaction [Phenylephrine results in increased vasoconstriction]], in Aorta (PMID 28826906)
- N-(2-cyclohexyloxy-4-nitrophenyl)methanesulfonamide inhibits the reaction [Aluminum Chloride promotes the reaction [Phenylephrine results in increased vasoconstriction]], in Mesenteric Arteries (PMID 28826906)
- Tetraethylammonium affects the reaction [Aluminum Chloride promotes the reaction [Phenylephrine results in increased vasoconstriction]], in Aorta (PMID 28826906)
- Aluminum Chloride inhibits the reaction [Acetylcholine results in increased vasodilation], in Mesenteric Arteries (PMID 28826906)
